Type: chemical
Organism: Homo sapiens

Targets:
1. [this chemical] down-regulates the activity of CSF1R by chemical inhibition. PMID 22037378

Regulator: 5-(3-Methoxy-4-((4-methoxybenzyl)oxy)benzyl)pyrimidine-2,4-diamine
Identifier: CID:11617559